Pathway: Purine metabolism
Organism: Parasynechococcus marenigrum (strain WH8102)

Class: Purine metabolism

Member: Guanylate kinase, gene gmk (SYNW1837), UniProt Q7U570, EC 2.7.4.8
  GMP + ATP = GDP + ADP [RHEA:20780]
  dZMP + ATP = dZDP + ADP [RHEA:67640]
  Location: Cytoplasm
  Function: Essential for recycling GMP and indirectly, cGMP.
  Function: (Microbial infection) Catalyzes the phosphorylation of dZMP to dZDP, when the bacterium is infected by a phage that produces the substrate for the synthesis of dZTP (2- amino-2'-deoxyadenosine 5'-triphosphate), which is then used by the phage as a DNA polymerase substrate.
  Evidence for the pathway: by similarity
Member: Nucleoside diphosphate kinase, gene ndk (SYNW2358), UniProt Q7U3S1, EC 2.7.4.6
  dZDP + ATP = dZTP + ADP [RHEA:67644]
  a 2'-deoxyribonucleoside 5'-diphosphate + ATP = a 2'-deoxyribonucleoside 5'-triphosphate + ADP [RHEA:44640]
  a ribonucleoside 5'-diphosphate + ATP = a ribonucleoside 5'-triphosphate + ADP [RHEA:18113]
  Cofactors: Mg(2+)
  Location: Cytoplasm
  Function: Major role in the synthesis of nucleoside triphosphates other than ATP. The ATP gamma phosphate is transferred to the NDP beta phosphate via a ping-pong mechanism, using a phosphorylated active-site intermediate.
  Function: (Microbial infection) Catalyzes the phosphorylation of dZDP to dZTP, when the bacterium is infected by a phage that produces the substrate for the synthesis of dZTP (2- amino-2'-deoxyadenosine 5'-triphosphate), which is then used by the phage as a DNA polymerase substrate.
  Evidence for the pathway: by similarity
